Reaction: 14-nonacosanol = nonacosane
Not balanced or not checked.
Compounds:
- 14-nonacosanol (MNXM468390; seedM:cpd29023)
- nonacosane (MNXM725070; chebi:7613), C29H60, charge 0, SMILES CCCCCCCCCCCCCCCCCCCCCCCCCCCCC

The same reaction in each source database:
- ModelSEED: Nonacosane = 14-nonacosanol

Names: RXNQT-4242.c

Source identifiers: ModelSEED rxn28937
MetaNetX MNXR178610
